Selenium (cpd01079) in ModelSEED biochemistry

formula Se, charge 0, mass 79.0; SMILES [Se]; InChIKey BUGBHKTXTAQXES-UHFFFAOYSA-N

Synonyms: Se0; elemental selenium

KEGG C01529; MetaCyc Elemental-selenium

Formed in:
- Glutathioselenol <=> GSH + Selenium (rxn23216)
Consumed in:
- Selenium <=> Selenite (rxn02572)
- Selenium <=> Selenate (rxn02573)